A drug

Properties:
Formula: (C12H22O35S8)x. C33H38N4O6

Efficacy:
Antineoplastic, Topoisomerase I inhibitor

Targets:
TOP1

Metabolism:
Enzyme: CES; CYP3A4, UGT1A1

Class:
Antineoplastic
DG01529  Topoisomerase inhibitor
DG01526  Topoisomerase I inhibitor
Metabolizing enzyme substrate
DG01633  CYP3A/CYP3A4 substrate
DG02913  CYP3A4 substrate
DG02970  CES substrate
DG02924  UGT substrate
DG03183  UGT1A1 substrate

The drug described above: Irinotecan sucrosofate (USAN)
KEGG drug D10642

Classification:
Anatomical Therapeutic Chemical (ATC) classification > L ANTINEOPLASTIC AND IMMUNOMODULATING AGENTS > L01 ANTINEOPLASTIC AGENTS > L01C PLANT ALKALOIDS AND OTHER NATURAL PRODUCTS > L01CE Topoisomerase 1 (TOP1) inhibitors > L01CE02 Irinotecan
Drug groups > Antineoplastic > DG01529  Topoisomerase inhibitor > DG01526  Topoisomerase I inhibitor > DG00726  Irinotecan
Drug groups > Metabolizing enzyme substrate > DG01633  CYP3A/CYP3A4 substrate > DG02913  CYP3A4 substrate > DG00726  Irinotecan
Drug groups > Metabolizing enzyme substrate > DG02970  CES substrate > DG00726  Irinotecan
Drug groups > Metabolizing enzyme substrate > DG02924  UGT substrate > DG03183  UGT1A1 substrate > DG00726  Irinotecan
Target-based classification of drugs > Enzymes > Isomerases (EC5) > DNA topoisomerase > TOP1
Drug metabolizing enzymes and transporters [br08309.html] > Drug metabolizing enzymes

Comment:
Active form of prodrug: SN-38
ATC code: L01CE02
Chemical structure group: DG00726
Product (DG00726): D01061<JP/US>

Cross-references:
CAS: 1361317-83-0
PubChem: 254741603
